CMP-N-acetylneuraminate:lactosylceramide alpha-2,3-N-acetylneuraminyltransferase
KEGG reaction R04630

[Equation]
CMP-N-acetylneuraminate + GA2 <=> CMP + N-Acetyl-D-galactosaminyl-(N-acetylneuraminyl)-D-galactosyl-D-glucosylceramide

[Compounds]
* CMP (C00055, C9H14N3O8P)
* CMP-N-acetylneuraminate (C00128, C20H31N4O16P)
* N-Acetyl-D-galactosaminyl-(N-acetylneuraminyl)-D-galactosyl-D-glucosylceramide (C04884, C50H86N3O26R)
* GA2 (C06135, C39H69N2O18R)

[Substrate-product pairs]
* CMP / CMP-N-acetylneuraminate (RC00009)
* N-Acetyl-D-galactosaminyl-(N-acetylneuraminyl)-D-galactosyl-D-glucosylceramide / GA2 (RC00077)

[Enzymes]
* 2.4.99.10 Transferred to (EC 2.4.3.9)

[Comment]
* Same as: R06007
